Text mining of the figure suggests these Homo sapiens genes: WIZ, PDK1, PTEN

Caption: Signaling by the phosphatidylinositol-3-kinase (PI3K)/AKT/mammalian target of the rapamycin (mTOR) pathway and the respective inhibitors.
Paper: Targeting PI3K/AKT/mTOR Signaling Pathway in Breast Cancer. Huayi Li, et al. Cancers (Basel). 2021 Jul;13(14):3517. PMC8304822, F1
Pathway figure: Targeting PI3K/AKT/mTOR Signaling Pathway in Breast Cancer
